Ortholog: tumor necrosis factor receptor superfamily member 9
KEGG ortholog K05146
Symbol: TNFRSF9, CD137

[Pathways]
  Cytokine-cytokine receptor interaction (map04060)

[Diseases]
  Primary immunodeficiency disease (H01725)

[Functional classification]
  KEGG Orthology (KO) > Brite Hierarchies > Protein families: signaling and cellular processes > Cytokine receptors
  KEGG Orthology (KO) > Brite Hierarchies > Protein families: signaling and cellular processes > CD molecules
  Cytokine receptors > Tumor necrosis factor receptors > TNF receptor superfamily
  CD molecules > Proteins

[Genes in model organisms]
  Homo sapiens (human): TNFRSF9
  Mus musculus (house mouse): Tnfrsf9
  Rattus norvegicus (rat): Tnfrsf9
  Danio rerio (zebrafish): tnfrsf9b, tnfrsf9a

[Cross-references]
  GO: 0005031

[References]
  Alderson MR et al. Molecular and biological characterization of human 4-1BB and its ligand. Eur J Immunol 24:2219-27 (1994) PMID:8088337
  Schwarz H et al. ILA, a member of the human nerve growth factor/tumor necrosis factor receptor family, regulates T-lymphocyte proliferation and survival. Blood 87:2839-45 (1996) PMID:8639902
